Lipopolysaccharide biosynthesis in Yersinia pestis CO92
Subsystem of iPC815, a genome-scale metabolic model of Yersinia pestis CO92. It holds 7 reactions and 7 genes.

reaction | equation | compartment | EC | gene rule | PMID
LPS_YPtetra: Tetra-acyl LPS biosynthesis | ADP-D-glycero-D-manno-heptose + 3 ADP-L-glycero-D-manno-heptose + KO-KDO-LIPID A + UDP-N-acetyl-D-glucosamine + UDPglucose → 4 ADP + 6 H+ + LPS with tetraacyl lipidA + 2 UDP | cytosol | - | rfaC and rfaF and rfaQ | -
LPS_YPpenta: Penta-acyl LPS biosynthesis | ADP-D-glycero-D-manno-heptose + 3 ADP-L-glycero-D-manno-heptose + KO-KDO-pentaacyl-lipid4 + UDP-N-acetyl-D-glucosamine + UDPglucose + UDPgalactose → 4 ADP + 7 H+ + LPS with pentaacyl lipidA + 3 UDP | cytosol | - | rfaC and rfaF and rfaQ | -
S7PI: Sedoheptulose 7-phosphate isomerase | Sedoheptulose 7-phosphate ⇌ D-Glycero-D-manno-heptose 7-phosphate | cytosol | 5.3.1.28 | lpcA | -
LAURTRANS: Lauroyl acyltransferase to tetra-acyl KDO2 lipid A | Dodecanoyl-ACP (n-C12:0ACP) + KDO(2)-lipid IV(A) ⇌ Acyl carrier protein + KDO2-(lauroyl)-lipid4 | cytosol | - | lpxM | -
PALMITTRANS: Palmitoleoyl acyltransferase to penta-acyl KDO2 lipid A | Cis-hexadec-9-enoyl-[acyl-carrier protein] (n-C16:1) + KDO2-(lauroyl)-lipid4 ⇌ Acyl carrier protein + KDO2-(lauroyl)-(hexadecenoic)-lipid4 | cytosol | - | lpxP | -
KOKDO_LIPAhexa: KO-KDO hexa-acyl lipid A synthesis from KDO2 hexa-acyl lipid A | 2-Oxoglutarate + KDO2-(lauroyl)-(hexadecenoic)-lipid4 + O2 ⇌ CO2 + KO-KDO-laur-hde-lipid4 + Succinate | cytosol | - | kdoO | -
LPS_YPhexa: Hexa-acyl LPS biosynthesis | ADP-D-glycero-D-manno-heptose + 3 ADP-L-glycero-D-manno-heptose + KO-KDO-laur-hde-lipid4 + UDP-N-acetyl-D-glucosamine + UDPglucose + UDPgalactose → 4 ADP + 7 H+ + LPS with hexaacyl lipidA + 3 UDP | cytosol | - | rfaC and rfaF and rfaQ | -